microRNA: hsa-miR-650
Species: Homo sapiens
Database: miRTarBase
Content: experimentally tested microRNA to target interactions; genes are those of the organism named

Repressed targets with strong evidence (3):
- NDRG2 (NDRG family member 2): Immunohistochemistry, Luciferase reporter assay, qRT-PCR, Western blot (site GUAGUUGUCCUCGUGCCUCCA); PMID 21352815
- ING4 (inhibitor of growth family member 4): Luciferase reporter assay, qRT-PCR, Western blot (site UGCCCACUGUCCUUUUGCCUCCA); FACS, Immunohistochemistry, Luciferase reporter assay, qRT-PCR, Western blot (site GCCCACUGUCCUUUUGCCUCCA, GCCCACUGUCCUUUACGAGAAA); PMID 20381459, 23991130
- IFIT2 (interferon induced protein with tetratricopeptide repeats 2): Immunoblot, Luciferase reporter assay, Microarray, qRT-PCR; PMID 26460926

Weak evidence from HITS-CLIP, PMID 19536157 (6):
- OTUD5 (OTU deubiquitinase 5)
- HACD4 (3-hydroxyacyl-CoA dehydratase 4)
- TRIM67 (tripartite motif containing 67)
- EPGN (epithelial mitogen)
- SDR9C7 (short chain dehydrogenase/reductase family 9C member 7)
- AP5M1 (adaptor related protein complex 5 subunit mu 1)

Weak evidence from HITS-CLIP, PMID 22927820 (1):
- ZNF716 (zinc finger protein 716)

Weak evidence from HITS-CLIP, PMID 23313552 (20):
- CCDC80 (coiled-coil domain containing 80)
- CCNB1 (cyclin B1)
- CPE (carboxypeptidase E)
- GLUL (glutamate-ammonia ligase)
- GNG4 (G protein subunit gamma 4)
- GNS (glucosamine (N-acetyl)-6-sulfatase)
- HOOK3 (hook microtubule tethering protein 3)
- NIF3L1 (NGG1 interacting factor 3 like 1)
- PIGR (polymeric immunoglobulin receptor)
- PLCXD1 (phosphatidylinositol specific phospholipase C X domain containing 1)
- PNO1 (partner of NOB1 homolog)
- PPIL4 (peptidylprolyl isomerase like 4)
- SCARF1 (scavenger receptor class F member 1)
- SKIL (SKI like proto-oncogene)
- SLC27A1 (solute carrier family 27 member 1)
- TFDP2 (transcription factor Dp-2)
- TRIOBP (TRIO and F-actin binding protein)
- ZNF117 (zinc finger protein 117)
- ZNF749 (zinc finger protein 749)
- ZNF850 (zinc finger protein 850)

Weak evidence from HITS-CLIP, PMID 23706177 (21):
B4GALT7, CIITA, COX18, DMAC2L, F2RL2, HRH4, IBA57, KATNAL1, MCUR1, MRPS10, PCCB, PLAAT3, PRICKLE1, PRORP, SCAMP4, SCRG1, SMS, TFCP2, THBS1, TRMT9B, ZNF383

Weak evidence from HITS-CLIP, PMID 23824327 (33):
- ALDOA (aldolase, fructose-bisphosphate A)
- ANAPC16 (anaphase promoting complex subunit 16)
- ARSK (arylsulfatase family member K)
- CENPN (centromere protein N)
- DEFB105A (defensin beta 105A)
- DEFB105B (defensin beta 105B)
- GALNT2 (polypeptide N-acetylgalactosaminyltransferase 2)
- GLCCI1 (glucocorticoid induced 1)
- HINT1 (histidine triad nucleotide binding protein 1)
- IMMP2L (inner mitochondrial membrane peptidase subunit 2)
- IPCEF1 (interaction protein for cytohesin exchange factors 1)
- IREB2 (iron responsive element binding protein 2)
- KLHL23 (kelch like family member 23)
- KLHL26 (kelch like family member 26)
- METTL14 (methyltransferase 14, N6-adenosine-methyltransferase non-catalytic subunit)
- MPHOSPH8 (M-phase phosphoprotein 8)
- NCBP3 (nuclear cap binding subunit 3)
- PDE11A (phosphodiesterase 11A)
- PTDSS2 (phosphatidylserine synthase 2)
- RASSF2 (Ras association domain family member 2)
- RPL28 (ribosomal protein L28)
- SAMD5 (sterile alpha motif domain containing 5)
- SIGLEC9 (sialic acid binding Ig like lectin 9)
- SPC24 (SPC24 component of NDC80 kinetochore complex)
- SSBP2 (single stranded DNA binding protein 2)
- TBL2 (transducin beta like 2)
- TIMM10B (translocase of inner mitochondrial membrane 10B)
- TMEM67 (transmembrane protein 67)
- TRAPPC2 (trafficking protein particle complex subunit 2)
- TRIM65 (tripartite motif containing 65)
- ZC3H8 (zinc finger CCCH-type containing 8)
- ZFP62 (ZFP62 zinc finger protein)
- ZNF581 (zinc finger protein 581)

Weak evidence from HITS-CLIP, PMID 24906430 (1):
- ITGA11 (integrin subunit alpha 11)

Weak evidence from HITS-CLIP, PMID 27418678 (5):
CERS4, FXN, PTPN14, RCN2, TVP23C

Weak evidence from HITS-CLIP, PMID 28735896 (1):
ERC1

Weak evidence from PAR-CLIP, PMID 20371350 (8):
- CKAP2L (cytoskeleton associated protein 2L)
- CPNE5 (copine 5)
- EIF4EBP1 (eukaryotic translation initiation factor 4E binding protein 1)
- MARS2 (methionyl-tRNA synthetase 2, mitochondrial)
- MRPL12 (mitochondrial ribosomal protein L12)
- NDUFA7 (NADH:ubiquinone oxidoreductase subunit A7)
- PARP2 (poly(ADP-ribose) polymerase 2)
- PCSK9 (proprotein convertase subtilisin/kexin type 9)

Weak evidence from PAR-CLIP, PMID 21572407 (6):
ACOX1, LUC7L, ZSWIM6, RSL1D1, SENP5, KIAA1958

Weak evidence from PAR-CLIP, PMID 22012620 (3):
- GALNT11 (polypeptide N-acetylgalactosaminyltransferase 11)
- PATZ1 (POZ/BTB and AT hook containing zinc finger 1)
- TMOD2 (tropomodulin 2)

Weak evidence from PAR-CLIP, PMID 22100165 (3):
CCBE1 ESF1 KIF6

Weak evidence from PAR-CLIP, PMID 23446348 (5):
PDGFRA STMP1 CSDC2 UBR1 BMP8A

Weak evidence from PAR-CLIP, PMID 23592263 (121):
NME1-NME2, RDH13, FBLIM1, MTHFD2, LETMD1, SLFN12L, CRKL, ZER1, ZNF451, SIGLEC14, SACK1B, SMG1, LIPC, SNAP23, CRISPLD2, MPLKIP, SVOP, PAPOLA, TAF8, CLPSL1, GEMIN6, BCAS4, HMOX1, GLG1, FADS6,
CLCN5, IQSEC2, ACSBG1, RAC1, HHIPL1, TMEM184C, C10orf71, IFNLR1, TMEM81, THEM6, ZNF639, ZNF490, DCPS, TMEM209, STK17B, SMARCD1, AR, PEG10, PHAX, TNFRSF13C, GUF1, BTG2, LENG8, ZNF69, DNAL1,
UGGT1, DUSP19, CDC5L, REXO2, RESF1, FEM1A, SGPP2, ADD2, PFAS, ZFAND4, NEDD4L, EFNB1, GDE1, CDCP1, HIRIP3, SNRPD1, NECAB3, PSD4, CPA4, PNMA8B, ZNF70, TG, BPTF, GPR156, ZNF264,
LYRM4, SRRD, TRIM72, ZNF669, DHX40, ZSCAN29, GSR, NPY4R, ZNF317, ACTR1A, CYP8B1, DDX19A, GABRR2, NFAT5, GRK2, TIFA, JOSD1, ZNF527, CRLF3, ASB6, TLCD2, NARF, CLSPN, CTSV, TMEM214,
SLC35F6, CYP20A1, TIPIN, MRPS14, SERBP1, MTMR12, SLC29A1, NME2, SPPL2A, IRAG1, HSPA6, FKBP5, TIMM8A, CYP51A1, ZNRF3, TTC39B, NT5DC3, ATP6V0A2, MORN4, CARD8, ZNF573

Weak evidence from PAR-CLIP, PMID 24398324 (2):
GIGYF1 USH1G

Weak evidence from PAR-CLIP, PMID 26701625 (92):
ELF3 SPEM1 CD226 SNAPC3 FGF19 ULK2 USP22 MICOS10-NBL1 TSNARE1 GCM1 PLEC C17orf75 CERS2 ZSCAN22 NHERF1 ARHGAP35 SLC7A5 ZNF516 ZNF726 TTC9C CD3G EEIG1 ZYG11A DCAF11 SFN
ZNF793 TYRO3 IGF2R FAHD1 NPTXR PEAK1 E2F1 B4GALNT1 ECE1 CRY2 NACC1 MAPKAPK5 SEC16A PLXNB1 ZNF587 NANP WDR5B HCAR1 SLC5A5 WASF2 DDR1 SIAE TSKU PELP1 RBM23
ARPIN RETREG2 HGS GEN1 MICB NIBAN2 AHDC1 CLU PTGES2 ZCCHC4 CEP20 TRIM6 TBCCD1 TERF1 TCTN2 PLEKHG5 NBL1 NUDT8 CNNM3 ATP6V0E1 ZBTB3 TFAP4 ZNF560 SRF SUPT7L
CHST1 ARHGDIA ANKRD52 FBXW8 AMMECR1L NCOR2 LINC01556 NONO TSPAN31 SETD5 RAB11FIP4 PCDHB16 CCDC127 MYPN INTS3 MMACHC GATAD2A

Weak evidence from PAR-CLIP, PMID 27292025 (96):
ABCF1, ABCG8, AKR7A2, ANKMY1, ARL5A, ARPP19, ATF7IP, ATM, BCL10, BKGD, BLOC1S5, BNIP2, BTLA, C1GALT1C1, C6orf132, CAND1, CANX, CHP1, COLCA1, COTL1, CPM, CRCP, DCPH1, DDX19B, DENND6B,
DSN1, EEF2K, ERN1, FLCN, FOSL2, FOXP4, FZD4, GGCX, GNPTG, GTF3C6, HAUS3, IER5, IRGQ, KIF3A, KLF2, L2HGDH, LIN54, LIPH, LPAR2, MAGI3, MED17, MMS22L, MPZL3, MRNIP, MRRF,
MSMO1, MTPAP, NCAPG2, NEURL4, NKAP, NUCB1, OCIAD2, OR2A4, PDK1, PPIL6, PPM1K, PPP1R15A, PTCD2, RASA4, RDH10, RGS9BP, RNF125, RPL18A, RPL24, RTL8C, SESN1, SFXN2, SFXN3, SGSM2, SHMT1,
SLC27A4, SLC30A10, SNRNP35, SP140L, SUSD1, TMED4, TMEM170A, TMEM216, TMEM33, TMPRSS12, TRIM45, TRMO, TRPM6, TRPV1, TTC39C, VCAM1, WHAMM, XTBD1, ZNF124, ZNF619, ZNF805
